An enzyme class
Reactions measured:
- trans,trans-Farnesyl diphosphate <-> Diphosphate + 6-Protoilludene

EC 4.2.3.135, Delta6-protoilludene synthase (SABIO-RK enzyme)
Class: Lyases > Carbon-oxygen lyases > Acting on phosphates